A biochemical reaction

Equation:
Cycloeucalenol <=> Obtusifoliol

Compounds:
  Obtusifoliol (C01943, C30H50O)
  Cycloeucalenol (C02141, C30H50O)

Substrate-product pairs:
  Obtusifoliol / Cycloeucalenol (RC00994)

Pathways:
  Steroid biosynthesis (map00100)
  Metabolic pathways (map01100)
  Biosynthesis of secondary metabolites (map01110)

Modules:
  Phytosterol biosynthesis, squalene 2,3-epoxide => campesterol/sitosterol (M00917)

This reaction is cycloeucalenol lyase (cyclopropane-decyclizing).
KEGG reaction R03775

Enzymes:
  cycloeucalenol cycloisomerase (EC 5.5.1.9)

Orthologs:
  cycloeucalenol cycloisomerase (CPI1, K08246): Arabidopsis CPI1

Cross-references:
  RHEA: 22803
